Ortholog: homeobox protein Nkx-3.2
KEGG ortholog K09995
Symbol: NKX3-2, BAPX1

## Diseases
  Spondylo-megaepiphyseal-metaphyseal dysplasia (H00863)

## Functional classification
  KEGG Orthology (KO) > Brite Hierarchies > Protein families: genetic information processing > Transcription factors
  Transcription factors > Eukaryotic type > Helix-turn-helix > Homeo domain ANTP: NKL

## Genes in model organisms
  Homo sapiens (human): NKX3-2
  Mus musculus (house mouse): Nkx3-2
  Drosophila melanogaster (fruit fly): bap
  Rattus norvegicus (rat): Nkx3-2
  Danio rerio (zebrafish): nkx3-2, nkx3.3

## References
  Verzi MP et al. Role of the homeodomain transcription factor Bapx1 in mouse distal stomach development. Gastroenterology 136:1701-10 (2009) PMID:19208343
